Type: protein
Organism: Homo sapiens

Curated causal relations that act on it:
1. KDM5B (Lysine-specific demethylase 5B) up-regulates the activity of [this protein] by binding.
  Evidence (PMID 12657635; Homo sapiens, HEK-293 cell): Human PLU-1 Has transcriptional repression properties and interacts with the developmental transcription factors BF-1 and [this protein]. In a reporter assay system, PLU-1 has potent transcriptional repression activity. BF-1 and [this protein] also represses transcription in the same assay, but co-expression of PLU-1 with BF-1 or [this protein] significantly enhances this repression

Regulated entity: PAX9
Identifier: P55771
Protein name: Paired box protein Pax-9